mitochondrial respiratory chain complex III assembly (Dmel)
GO-CAM causal activity model. Organism: Drosophila melanogaster.

Steps, upstream to downstream:
1. protein folding chaperone, enabled by CG34150 [sequence similarity: GO_REF:0000024]
   input: RFeSP [GO_REF:0000024]
   occurs in: mitochondrial matrix [GO_REF:0000024]
   part of: mitochondrial respiratory chain complex III assembly [GO_REF:0000024]
   provides input for step 8 (Bcs1 ATP-dependent folded protein transmembrane transporter activity) [sequence similarity: GO_REF:0000024]
2. mitochondrial ribosome binding, enabled by Cbp3p-Cbp6 complex (made of CG46459, Uqcc1)
   occurs in: mitochondrial inner membrane
   part of: mitochondrial respiratory chain complex III assembly
   is constitutively upstream of step 3 (CG30373 protein-membrane adaptor activity)
3. protein-membrane adaptor activity, enabled by CG30373 [sequence similarity: GO_REF:0000024]
   occurs in: mitochondrial inner membrane [GO_REF:0000024]
   part of: mitochondrial respiratory chain complex III assembly [GO_REF:0000024]
   directly positively regulates (+) step 4 (Cbp3p-Cbp6 complex unfolded protein holdase activity) [sequence similarity: GO_REF:0000024]
4. unfolded protein holdase activity, enabled by Cbp3p-Cbp6 complex
   input: mt:Cyt-b
   occurs in: mitochondrial inner membrane
   part of: mitochondrial respiratory chain complex III assembly
   is constitutively upstream of step 6 (sloth1 protein-containing complex binding); step 5 (sloth2 protein-containing complex binding)
5. protein-containing complex binding, enabled by sloth2 [direct assay: PMID 36346220]
   input: respiratory chain complex III [PMID 36346220]
   occurs in: mitochondrial inner membrane [GO_REF:0000024]
   part of: mitochondrial respiratory chain complex III assembly [PMID 36346220]
   is constitutively upstream of step 7 (CG15386 activity) [direct assay: PMID 36346220]
6. protein-containing complex binding, enabled by sloth1 [direct assay: PMID 36346220]
   input: respiratory chain complex III [PMID 36346220]
   occurs in: mitochondrial inner membrane [PMID 36346220]
   part of: mitochondrial respiratory chain complex III assembly [PMID 36346220]
   is constitutively upstream of step 7 (CG15386 activity) [direct assay: PMID 36346220]
7. activity of CG15386 [sequence similarity: GO_REF:0000024]
   input: mt:Cyt-b [GO_REF:0000024]
   occurs in: mitochondrial inner membrane [GO_REF:0000024]
   part of: mitochondrial respiratory chain complex III assembly [GO_REF:0000024]
   is constitutively upstream of step 8 (Bcs1 ATP-dependent folded protein transmembrane transporter activity) [sequence similarity: GO_REF:0000024]
8. ATP-dependent folded protein transmembrane transporter activity, enabled by Bcs1 [sequence similarity: GO_REF:0000024]
   input: RFeSP [PMID 34274978]
   occurs in: mitochondrial inner membrane [GO_REF:0000024]
   part of: mitochondrial respiratory chain complex III assembly [PMID 34274978]
   provides input for step 10 (UQCR-C1 metalloendopeptidase activity) [match to sequence model: PMID 34274978]
9. activity of UQCR-C2 (part of respiratory chain complex III) [direct assay: PMID 34386730]
   occurs in: mitochondrial inner membrane [PMID 34386730]
   is constitutively upstream of step 10 (UQCR-C1 metalloendopeptidase activity) [author statement without traceable support: PMID 34386730]
10. metalloendopeptidase activity, enabled by UQCR-C1 (part of respiratory chain complex III) [sequence similarity: GO_REF:0000024]
   input: RFeSP [GO_REF:0000024]
   occurs in: mitochondrial inner membrane [GO_REF:0000024]
   provides input for step 11 (Ttc19 activity) [sequence similarity: GO_REF:0000024]
11. activity of Ttc19 [mutant phenotype: PMID 21278747]
   occurs in: mitochondrial inner membrane [GO_REF:0000024]
   part of: mitochondrial respiratory chain complex III assembly [PMID 21278747]
   is constitutively upstream of step 12 (respiratory chain complex III quinol-cytochrome-c reductase activity) [author statement without traceable support: PMID 21278747]
12. quinol-cytochrome-c reductase activity, enabled by respiratory chain complex III [curator inference: GO_REF:000011]
   input: Cyt-c-p [PMID 15693940]
   occurs in: mitochondrial inner membrane [PMID 15693940]
   part of: mitochondrial electron transport, ubiquinol to cytochrome c [PMID 15693940]

Gene products: Bcs1, CG15386, CG30373, CG34150, CG46459, Cyt-c-p, RFeSP, Ttc19, UQCR-C1, UQCR-C2, Uqcc1, mt:Cyt-b, sloth1, sloth2